Paper: PMC8500459
Pathway figure: Novel Homologs of Isopentenyl Phosphate Kinase Reveal Class‐Wide Substrate Flexibility
